BioModels BIOMD0000001059: Stucki2005 - caspase-3 metabolism

Organism: Mus
Publication: doi:10.1016/j.jtbi.2004.11.011
Annotated as: GO:0005737, NCIT:C17557

Compartments: Cytoplasm (size 1) GO:0005737

Species
- pc3: initial 0.1; UniProt P70677 Casp3
- c3: initial 0.710362; UniProt P70677 Casp3
- iap: initial 0.3; CHEBI:68494
- survivin: initial 0; UniProt O70201 Birc5
- cascade: initial 0; NCIT:C18153
- iapc3: initial 0.44919; CHEBI:68494; UniProt P70677 Casp3; GO:0032991
- iapsmac: initial 0.00483757; CHEBI:68494; UniProt Q9JIQ3 Diablo; GO:0032991
- sursmac: initial 0; UniProt Q9JIQ3 Diablo; UniProt O70201 Birc5; GO:0032991
- smacmit: initial 10; UniProt Q9JIQ3 Diablo
- smac: initial 0.0076907; UniProt Q9JIQ3 Diablo

Reactions
1. Production of procaspase-3: (nothing) => pc3
   rate = Cytoplasm * Constant_flux__irreversible(k1)
2. cleavage of procaspase-3 into caspase-3: pc3 => c3
   rate = Cytoplasm * k2 * pc3
3. caspase-3 proteolysis: c3 => (nothing)
   modifier: iapc3 (raises the rate)
   rate = Cytoplasm * lysis(k3, iapc3, n, H, c3)
   NCIT:C18105
4. IAP caspas-3 complex formation: c3 + iap => iapc3
   rate = Cytoplasm * k5 * c3 * iap
   NCIT:C25513
5. Separation of caspase-3 and iap: iapc3 => c3 + iap
   rate = Cytoplasm * km5 * iapc3
6. Degradation of caspas-3 (degradation): c3 => (nothing)
   rate = Cytoplasm * k10 * c3
7. Formation of iap-smac complex: iap + smac => iapsmac
   rate = Cytoplasm * k6 * iap * smac
   NCIT:C25513
8. Separation of iap and smac: iapsmac => iap + smac
   rate = Cytoplasm * km6 * iapsmac
9. Production of iap: (nothing) => iap
   rate = Cytoplasm * Constant_flux__irreversible(k11)
10. Degradation of iap: iap => (nothing)
   rate = Cytoplasm * k13 * iap
11. release of smac in cytoplasm: smacmit => smac
   rate = Cytoplasm * k7 * smacmit
   NCIT:C42882
12. Formation of smac-survivin complex: smac + survivin => sursmac
   rate = Cytoplasm * k8 * smac * survivin
   NCIT:C25513
13. cleavage of smac survivin complex: sursmac => survivin + smac
   rate = Cytoplasm * km8 * sursmac
14. Productio of survivin: (nothing) => survivin
   rate = Cytoplasm * Constant_flux__irreversible(k9)
15. Degradation of survivin: survivin => (nothing)
   rate = Cytoplasm * k16 * survivin
16. Degradation of iap-caspase-3 complex: iapc3 => (nothing)
   rate = Cytoplasm * k12 * iapc3
17. Degradation of iapsmac: iapsmac => (nothing)
   rate = Cytoplasm * k14 * iapsmac
18. Degradation of sursmac: sursmac => (nothing)
   rate = Cytoplasm * k15 * sursmac
19. activation of cascade controled by caspase-3: (nothing) => cascade
   modifier: c3
   rate = Cytoplasm * function_1(k4, c3)
20. Auto-amplification of cascade: (nothing) => cascade
   modifier: cascade
   rate = Cytoplasm * function_1(k17, cascade)
21. Degradation of cascade: cascade => (nothing)
   rate = Cytoplasm * k10_cascade * cascade

Functions
- Constant_flux__irreversible(v) = v
- lysis(k3, iapc3, n, H, c3) = k3 * iapc3^n / (H^n + iapc3^n) * c3
- function_1(k, modifier) = k * modifier

Parameters
k1 = 0.01; k2 = 0.1; k3 = 0.001; k4 = 0; k5 = 1; km5 = 1; k6 = 1; km6 = 1; k7 = 0; k8 = 1; km8 = 1; k9 = 0
k10 = 0.001; k11 = 0.002; k12 = 0.001; k13 = 0.002; k14 = 0.01; k15 = 0.002; k16 = 0.001; k17 = 0; n = 4; H = 2; k10_cascade = 0

Events
- Release of SMAC: when time = 2000, set k7 = 0.025
- cascade (1): when cascade <= 20 and c3 >= 4.5, set k4 = 0.001, k10_cascade = 0.001, k17 = 0.01
- cascade (2): when cascade > 20, set k10_cascade = 0, k17 = 0, k4 = 0